Regulation of IGF-I Function by Proinflammatory Cytokines: At the Interface of Immunology and Endocrinology
Regulation of IGF-I Function by Proinflammatory Cytokines: At the Interface of Immunology and Endocrinology. Jason C. O’Connor, et al. Cell Immunol. ;252(1-2):91-110. PMC2615236, F6

There is an important negative feedback between the immune and IGF systems. Proinflammatory cytokines decrease IGF sensitivity by enhancing IGFBP production and induce IGF resistance by decreasing signaling through the IRS → Akt pathway (left chart inset). In contrast, there is considerable evidence that IGFs increase cell survival by blocking caspase induction. IGFs depress proinflammatory cytokine signaling by increasing IL-10 secretion and expanding evidence suggests that IGFs directly depress proinflammatory cytokine signaling via JNK and NF-κB pathways (right chart inset). An appropriate balance between the immune and IGF systems is necessary for normal growth, development and quality of life.
